# nitrate reductase (cytochrome)
KEGG ortholog K02567
Symbol: napA
EC: 1.9.6.1

Reactions catalysed
* Nitrite + Acceptor + H2O <=> Nitrate + Reduced acceptor (R00798)
* 2 Ferricytochrome c + Nitrite + H2O <=> Nitrate + 2 Ferrocytochrome c + 2 H+ (R01106)
* 2 Ferrocytochrome + Nitrate <=> 2 Ferricytochrome + Nitrite + H2O (R03071)

Pathways
* Nitrogen metabolism (map00910)
* Metabolic pathways (map01100)
* Microbial metabolism in diverse environments (map01120)
* Nitrogen cycle (map01310)

Modules
* Denitrification, nitrate => nitrogen (M00529)
* Dissimilatory nitrate reduction, nitrate => ammonia (M00530)

Functional classification
* Enzymes > 1. Oxidoreductases > 1.9  Acting on a heme group of donors > 1.9.6  With a nitrogenous group as acceptor > 1.9.6.1  nitrate reductase (cytochrome)

Genes in model organisms
* Escherichia coli K-12 MG1655: napA
* Pseudomonas aeruginosa PAO1: napA

Cross-references
* COG: COG0243
* GO: 0050140

References
* Stolz JF and Basu P. Evolution of nitrate reductase: molecular and structural variations on a common function.
* Jepson BJ et al. Spectropotentiometric and structural analysis of the periplasmic nitrate reductase from Escherichia coli. J Biol Chem 282:6425-37 (2007) doi:10.1074/jbc.M607353200
